PAX Complex

Organism: Homo sapiens

Subunits
Serine/threonine-protein kinase PAK 1 (PAK1, UniProt Q13153), EC 2.7.11.1. The activated kinase acts on a variety of targets. Likely to be the GTPase effector that links the Rho-related GTPases to the JNK MAP kinase pathway. Activated by CDC42 and RAC1. Involved in dissolution of stress fibers and reorganization of focal complexes. Involved in regulation of microtubule biogenesis through phosphorylation of TBCB. Activity is inhibited in cells undergoing apoptosis, potentially due to binding of CDC2L1 and CDC2L2
Serine/threonine-protein kinase PAK 2 (PAK2, UniProt Q13177), EC 2.7.11.1. The activated kinase acts on a variety of targets. Phosphorylates ribosomal protein S6, histone H4 and myelin basic protein. Full length PAK 2 stimulates cell survival and cell growth. The process is, at least in part, mediated by phosphorylation and inhibition of pro-apoptotic BAD. Caspase- activated PAK-2p34 is involved in cell death response, probably involving the JNK signaling pathway. Cleaved PAK-2p34 seems to have a higher activity than the CDC42-activated form
Serine/threonine-protein kinase PAK 3 (PAK3, UniProt O75914), EC 2.7.11.1. Key regulator of synapse formation and plasticity in the hippocampus
Serine/threonine-protein kinase PAK 4 (PAK4, UniProt O96013), EC 2.7.11.1. Activates the JNK pathway. Plays a role in the reorganization of the actin cytoskeleton and in the formation of filopodia. Phosphorylates and inactivates the protein phosphatase SSH1, leading to increased inhibitory phosphorylation of the actin binding/depolymerizing factor cofilin. Decreased cofilin activity may lead to stabilization of actin filaments. Phosphorylates ARHGEF2
Serine/threonine-protein kinase PAK 6 (PAK6, UniProt Q9NQU5), EC 2.7.11.1. The activated kinase acts on a variety of targets
Serine/threonine-protein kinase PAK 7 (PAK7, UniProt Q9P286), EC 2.7.11.1. The activated kinase acts on a variety of targets

Regulation
Rho guanine nucleotide exchange factor 6 activates (+) PAX Complex
Segment polarity protein dishevelled homolog DVL-1 (DVL1) activates (+) PAX Complex